Category: Epithelium
Organism: Homo sapiens
Source: UniProt tissue, tissue

Members (5):
CCDC80, CST11, F11R, MELTF, RPE65